Possible Homo sapiens genes, matched automatically to the figure's text: ECM1, PTEN, PIK3CA, PIK3CD, TSC1, RHEB, MTOR, PRKCB
Possible Mus musculus genes, matched automatically to the figure's text: Ecm1, Pten, Pik3ca, Pik3cd, Tsc1, Rheb, Mtor, Prkcb

Caption: A. RNA-Seq was conducted on the A-H, A-L, S-H and S-L cells. In total, 612 genes were significantly differentially expressed in A-H cells compared with A-L cells, and 594 genes were differentially expressed genes were identified in S-H cells compared with S-L cells (P < 0.05 and fold change > 2.0). B. The PI3K pathway plays a pivotal role in many human malignancies [, ]. The extracellular matrix (ECM) activates focal adhesion kinases (FAKs), and the PI3K pathway can be activated by FAKs []. High ECM1 expression has been correlated with poor prognosis and metastatic potential in human carcinomas [, ]. The most studied type I PI3Ks include the α, β, γ and δ subtypes; mutations or abnormal expression of PI3Kα(PIK3CA) are the most commonly reported in cancer [, ]. PI3Kγ(PIK3CD) is activated by only stimulated G-protein coupled receptor (GPCR) []. The survival mechanism initiated via PI3K is primarily activated through AKT. Increased AKT activation exerts anti-apoptotic effect, antagonizes cell cycle arrest, modulates angiogenesis, and activates mRNA translation via mTOR signaling []. P-TEN inhibits PI3K pathway activity [, ]. Under the regulation of AKT, Nur77 induces a conformational change in Bcl-2 and promotes apoptosis []. Additionally, PKC is located in downstream of mTOR. The β isoform of PKC (PRKCB) might play significant roles in promoting human breast cancers growth [, ].
Paper: The PI3K/AKT/mTOR pathway is a potential predictor of distinct invasive and migratory capacities in human ovarian cancer cell lines. Huimin Bai, et al. Oncotarget. 2015 Sep 22;6(28):25520-25532. PMC4694849, F4
Pathway figure: PI3K/AKT/mTOR pathway is a potential predictor of distinct invasive and migratory capacities in human ovarian cancer cell lines
